Compound: Oxalate
KEGG compound C00209
Also called: Oxalic acid; Ethanedioic acid

Properties
  Formula: C2H2O4
  Exact mass: 89.9953
  Mol weight: 90.03

Reactions
  Oxalate + Oxygen <=> Hydrogen peroxide + 2 CO2 (R00273, EC 1.2.3.4)
  Oxaloacetate + H2O <=> Oxalate + Acetate (R00338, EC 3.7.1.1)
  Glyoxylate + Oxygen + H2O <=> Oxalate + Hydrogen peroxide (R00466, EC 1.2.3.5)
  Oxalate <=> Formate + CO2 (R00522, EC 4.1.1.2)
  Ascorbate + Oxygen + H2O <=> Threonate + Oxalate (R00646)
  ATP + Oxalate + CoA <=> AMP + Diphosphate + Oxalyl-CoA (R01558, EC 6.2.1.8)
  Succinyl-CoA + Oxalate <=> Succinate + Oxalyl-CoA (R01559, EC 2.8.3.2)
  Formyl-CoA + Oxalate <=> Formate + Oxalyl-CoA (R07290, EC 2.8.3.16)
  Trichloroacetate + 2 H2O <=> Oxalate + 3 Hydrochloric acid (R09157, EC 3.8.1.-)
  Oxalate + 2 Oxidized ferredoxin <=> 2 CO2 + 2 Reduced ferredoxin + 2 H+ (R09486, EC 1.2.7.10)
  Acetyl-CoA + Oxalate <=> Acetate + Oxalyl-CoA (R10614, EC 2.8.3.19)
  Oxamate + H2O <=> Oxalate + Ammonia (R11617, EC 3.5.1.126)

Pathways
  Purine metabolism (map00230)
  Chloroalkane and chloroalkene degradation (map00625)
  Glyoxylate and dicarboxylate metabolism (map00630)
  Metabolic pathways (map01100)
  Microbial metabolism in diverse environments (map01120)

Classification
  Compounds with biological roles > Organic acids > Carboxylic acids > Dicarboxylic acids

Cross-references
  CAS: 144-62-7
  PubChem: 3509
  ChEBI: 16995 30623
  KNApSAcK: C00001198
  PDB-CCD: OXD[PDBj] OXL[PDBj]
  NIKKAJI: J2.954H
